Reaction: L-Ribulose <-> L-Xylulose (SABIO-RK)

Thermotoga maritima: Acting on carbohydrates and derivatives (EC 5.1.3), iolO (Q9WYP7). Source: TM0416, a Hyperthermophilic Promiscuous Nonphosphorylated Sugar Isomerase, Catalyzes Various C5 and C6 Epimerization Reactions (PMID 28258150).
  L-Ribulose => L-Xylulose; cofactor Mn2+; rate law Michaelis-Menten; recombinant; 70 °C; concentration(unknown compound) 1 mg/ml, Km(L-Ribulose) 0.046 ± 0.008 M, kcat 0.2283 ± 0.04833 s^-1, concentration(Mn2+) 0.001 M, concentration(L-Ribulose) 0.005 to 0.1 M, kcat/Km(L-Ribulose) 6.667 ± 1.167 M^-1 s^-1, Vmax 3.833e-06 ± 8.333e-07 mol s^-1 g^-1
  L-Xylulose => L-Ribulose; cofactor Mn2+; rate law Michaelis-Menten; recombinant; 70 °C; kcat/Km(L-Xylulose) 3.167 ± 0.1667 M^-1 s^-1, kcat 1.438 ± 0.065 s^-1, concentration(Mn2+) 0.001 M, concentration(unknown compound) 1 mg/ml, Vmax 2.333e-05 ± 2.667e-06 mol s^-1 g^-1, Km(L-Xylulose) 0.459 ± 0.006 M, concentration(L-Xylulose) 0.005 to 0.1 M
  L-Ribulose => L-Xylulose; cofactor Mn2+
  L-Xylulose => L-Ribulose; cofactor Mn2+